L-gulono-1,4-lactone + 2 Fe(III)-[cytochrome c] = L-ascorbate + 2 Fe(II)-[cytochrome c] + 3 H(+)
Rhea reaction RHEA:47248

Left side:
- L-gulono-1,4-lactone: CHEBI:17587; formula C6H10O6, charge 0; SMILES O=C1O[C@H]([C@@H](O)CO)[C@H](O)[C@@H]1O
- 2 x Fe(III)-[cytochrome c]: GENERIC:14399; reactive part Fe(3+) (CHEBI:29034)
Right side:
- L-ascorbate: CHEBI:38290; formula C6H7O6, charge -1; SMILES O=C1O[C@H]([C@@H](O)CO)C([O-])=C1O
- 2 x Fe(II)-[cytochrome c]: GENERIC:10350; reactive part Fe(2+) (CHEBI:29033)
- 3 x H(+) [hydron]: CHEBI:15378; formula H, charge 1; SMILES [H+]
Reaction SMILES (left to right): [H][C@]1([C@@H](O)CO)OC(=O)[C@@H](O)[C@H]1O.[Fe+3].[Fe+3]>>[H][C@]1([C@@H](O)CO)OC(=O)C(O)=C1[O-].[Fe+2].[Fe+2].[H+].[H+].[H+]
Status: approved, chemically balanced.
Gene Ontology function: GO:0080049 L-gulono-1,4-lactone dehydrogenase activity
Cross-references: MetaCyc RXN-14395

Enzymes curated in Swiss-Prot (3 proteins, 3 organisms):
- Arabidopsis thaliana (Mouse-ear cress): GLDH, L-galactono-1,4-lactone dehydrogenase, mitochondrial (Q9SU56; physiological direction left-to-right; experimental; PMID:18190525)
- Mycobacterium tuberculosis (strain ATCC 25618 / H37Rv): Rv1771, L-gulono-1,4-lactone dehydrogenase (P9WIT3; experimental; PMID:16956367)
- Mycobacterium tuberculosis (strain CDC 1551 / Oshkosh): MT1821, L-gulono-1,4-lactone dehydrogenase (P9WIT2)

Literature: PMID:30112455, PMID:18190525, PMID:16956367
